Data on one enzyme class from the literature (BRENDA) (part 3 of 11)
Reaction: guanosine 3',5'-cyclic phosphate + H2O = GMP

Substrates and products (continued):
- 3',5'-cGMP + H2O -> 5'-GMP; further papers [Domek-Lopacinska 2008, Eros 2008, Guo 2008, Sasseville 2008, Chan 2008, Davis 2008, Maschi 2008, Martinez 2008, Reingruber 2008, Nishiwaki 2008, Chen 2008, Song 2008, Goncalves 2009, Radovits 2009, Toque 2009, Sun 2010, Liu 2008, Korkmaz 2009, Taylor 2008, Li 2009]
- 3',5'-cGMP + H2O -> 5'-GMP (PDE5 hydrolyses selectively 3',5'-cGMP with high affinity); Homo sapiens [Santos-Silva 2008]
- 3',5'-cGMP + H2O -> 5'-GMP (PDE5 is specific for cGMP); Mus musculus [Wang 2008]
- 3',5'-cGMP + H2O -> 5'-GMP (PDE5A has a higher selectivity for cGMP due to much lower cAMP binding affinity); Mus musculus [Heikaus 2008]
- 3',5'-cGMP + H2O -> 5'-GMP (PDE5A1); Homo sapiens [Weeks 2005]
- 3',5'-cGMP + H2O -> 5'-GMP (PDE6 shows specificity for cGMP relative to cAMP); Homo sapiens [Muradov 2009]
- 3',5'-cGMP + H2O -> 5'-GMP (activity with 3',5'-cAMP is higher than with 3',5'-cGMP, PDE6); Bos taurus, Bos taurus PDE6 [Bischoff 2004]
- 3',5'-cGMP + H2O -> 5'-GMP (selective for 3',5'-cGMP, PDE9); Homo sapiens [Bischoff 2004]
- 3',5'-cGMP + H2O -> 5'-GMP (specific for 3',5'-cGMP); Drosophila melanogaster, Plasmodium falciparum, Homo sapiens, Mus musculus [Day 2005, Yuasa 2005, Bischoff 2004, Wunder 2005]
- 3',5'-cGMP + H2O -> 5'-GMP (specific for 3',5'-cGMP, no activity with 3',5'-cAMP); Strongylocentrotus purpuratus [Su 2006]
- 3',5'-cGMP + H2O -> guanosine 5'-phosphate (PDE5); Bos taurus [Sudo 2000]
- cGMP + H2O -> 5'-GMP; Homo sapiens, Rattus norvegicus [Zoraghi 2007, Witwicka 2007]
- cGMP + H2O -> 5'-GMP (degradation of intracellular cGMP); Dictyostelium discoideum [Bader 2007]
- guanosine 3',5'-cyclic phosphate + H2O -> guanosine 5'-phosphate; Dictyostelium discoideum, Rattus norvegicus, Rattus norvegicus Sprague-Dawley [Kuwayama 2001, Giachini 2011]

Metals and ions:
- Zn+-binding motif; Dictyostelium discoideum [Meima 2002]
- Ca2+; Rattus norvegicus [Russell 1973]
- Ca2+ (Ca2+-dependent regulation of the enzyme by S-modulin); Lithobates catesbeianus [Kawamura 1993]
- Ca2+ (activatory at 0.1-1 mM); Cavia porcellus [Methven 1980]
- Ca2+ (less active activator than Mn2+); Plasmodium falciparum [Yuasa 2005]
- Ca2+ (required); Bacillus licheniformis [Hwang 1974]
- Ca2+ (slight activation of PDE9A1); Homo sapiens [Wang 2003]
- Mg2+; Cavia porcellus, Bacillus licheniformis, Strongylocentrotus purpuratus [Methven 1980, Hwang 1974, Utarabhand 1993]
- Mg2+ (5 mM activates); Bombyx mori [Morishima 1975]
- Mg2+ (approx. 3fold increase in activity at 10 mM); Bos taurus [Francis 2000]
- Mg2+ (dependent); Bos taurus [Srivastava 1995]
- Mg2+ (less active activator than Mn2+); Plasmodium falciparum [Yuasa 2005]
- Mg2+ (required for activity, approx. 1.5fold activation at 1 mM); Oryctolagus cuniculus [Wang 2001]
- Mg2+ (required for activity, approx. 2.5fold activation at 1 mM); Homo sapiens [Wang 2001]
- Mg2+ (required for activity, approx. 2fold activation at 1 mM); Canis lupus familiaris [Wang 2001]
- Mg2+ (required for activity, maximal activity at 3-10 mM MgCl2); Dictyostelium discoideum [Kuwayama 2001]
- Mg2+ (required for activity, maximal activity at approx. 10 mM); Homo sapiens [Wang 2003]
- Mn2+; Cavia porcellus, Strongylocentrotus purpuratus [Methven 1980, Utarabhand 1993]
- Mn2+ (2 mM activates); Bombyx mori [Morishima 1975]
- Mn2+ (approx. 2.5fold higher activation than with Mg2+, maximal activity at 3-10 mM Mn2+); Dictyostelium discoideum [Kuwayama 2001]
- Mn2+ (approx. 5fold increase in activity at 10 mM); Bos taurus [Francis 2000]
- Mn2+ (more potent activator of PfPDE1 than Mg2+ and Ca2+ at concentrations of 0.01-10 mM, maximal activity at 1 mM MnCl2); Plasmodium falciparum [Yuasa 2005]
- Mn2+ (required); Bacillus licheniformis [Hwang 1974]
- Mn2+ (required for activity, maximal activity at approx. 10 mM); Homo sapiens [Wang 2003]
- Zn2+ (approx. 2.5 fold activation at 0.01 mM, strong inhibition above); Homo sapiens [Wang 2001]
- Zn2+ (slight activation at 0.01 mM, strong inhibition above); Canis lupus familiaris [Wang 2001]

Activators (+):
- not activated by 8-bromo-cGMP; Dictyostelium discoideum [Kuwayama 2001]
- phosphorylation acts in concert with allosteric cGMP binding to stimulate the PDE5 catalytic site, which should promote negative feedback regulation of the cGMP pathway in intact cells; Homo sapiens, Bos taurus [Reingruber 2008]
- protein kinase G-mediated phosphorylation up-regulates activity, PP1 phosphatase-mediated dephosphorylation down-regulates activity; Homo sapiens [Lin 2006]
- 8-bromo-cGMP; Dictyostelium [Bosgraaf 2002]
- alpha-subunit of transducin (activation of isoform PDE6 by binding to the inhibitory gamma-subunit); Bos taurus [Grant 2006]
- alpha-subunit of transducin (in presence of transducin alpha-subunit-GTP, the inhibitory gamma subunit of PDE6 remains attached to the rest of the PDE6 molecule, but after conversion to transducin alpha-subunit-GDP, the PDE6 gamma subunit may dissociate from PDE6 and exchange with a cytoplasmic pool); Mus musculus [Tsang 2006]
- cGMP (activation by suggested binding to PDE5 GAF domain); Homo sapiens [Sopory 2004]
- cGMP (allosteric activation); Rattus norvegicus, Homo sapiens [Okada 2002, Lin 2006]
- cGMP (allosteric activation, cGMP binds to F205 in N-terminal GAF-domain of PDE5); Homo sapiens [Sopory 2003]
- cGMP (cGMP binding to the GAF-A domain is necessary to achieve full activation of PDE5, 3fold activation of blood platelet PDE5 occurs at 0.02 mM cGMP); Homo sapiens [Rybalkina 2010]
- cGMP (maximal 2.4fold activation below 0.001 mM, half-maximal activation at 0.00016 mM, inhibition above 0.001 mM); Dictyostelium [Bosgraaf 2002]
- cGMP (preincubation with cGMP increases catalytic activity for cGMP degradation, this increase may be caused by binding of cGMP to either the PDE5 allosteric sites, catalytic sites, or both. Full-length GAF-B subdomain conjoined with catalytic domain is sufficient for this conversion); Bos taurus [Blount 2007]
- cyclic AMP-dependent protein-kinase (phosphorylates alpha- and beta-subunit); Bos taurus [Udovichenko 1993]
- Escherichia coli stable toxin (possibly due to an increase in cGMP resulting from stable toxin treatment); Homo sapiens [Sopory 2004]
- Glycylglycine buffer; Bacillus licheniformis [Hwang 1974]
- GTP; Bos taurus, Lithobates catesbeianus, Rhinella marina, Lithobates grylio [Hurley 1982b, Liebman 1982, Whalen 1990, Arshavsky 1992, Tar 1994, Otto-Bruc 1993]
- GTP (activation); vertebrata [Yamazaki 1988a]
- GTP (dependent); Bos taurus [Sitaramayya 1983]
- Imidazole buffer; Bacillus licheniformis [Hwang 1974]
- light; Bos taurus [Natochin 1996, Udovichenko 1993, Otto-Bruc 1993]
- light (activation); vertebrata, Bos taurus, Lithobates catesbeianus [Yamazaki 1988a, Yamazaki 1988b, Deterre 1986, Hurley 1982a, Hurley 1982b, Liebman 1982, Caretta 1986, Sitaramayya 1983, Kawamura 1993, Artemyev 1992, Srivastava 1995]
- light (activation by a rod G-protein); Lithobates catesbeianus, Rhinella marina, Lithobates grylio [Arshavsky 1992]
- light (activation by photolyzed rhodopsin); Bos taurus [Hurley 1982b, Liebman 1982, Tar 1994]
- light (light stimulates PDE6 activation, rapid reduction in cGMP, closure of Na+/Ca2+ channels and reduced Ca2+ influx); Mus musculus [Tosi 2011]
- PgammaPDE6 (regulatory subunit of PDE6, activation of cGMP binding to GAF domains of PDE6alpha or beta subunit); Lithobates pipiens [Yamazaki 2002]
- Protein kinase C (phosphorylates alpha- and gamma-subunit); Bos taurus [Udovichenko 1993]
- S-modulin; Lithobates catesbeianus [Kawamura 1993]
- S-nitrosoglutathione (stimulation of isoform PDE5 phosphorylation and activity, resulting in increased levels of cGMP in gastric smooth muscle cells. Concurrent activation of cells with acetylcholine augments stimulation and attenuates cGMP levels); Oryctolagus cuniculus [Murthy 2008a]
- Transducin; Bos taurus [Deterre 1986, Tar 1994, Otto-Bruc 1993, Oppert 1991b]
- Transducin (activation); Bos taurus [Hurley 1982b]
- Transducin (heterotrimeric G protein); Rana sp. [Cote 2000]
- Triton X-100; Mus musculus [Giorgi 1993, Giorgi 1997]
- Trypsin; Bos taurus, Lithobates catesbeianus [Hurley 1982a, Hurley 1982b, Artemyev 1992, Whalen 1990, Srivastava 1995, Oppert 1991a, Udovichenko 1993, Tar 1994]

Inhibitors (-):
- 3-isobutyl-1-methylxanthine, theophylline and the antimalarial chloroquine show IC50-value of over 0.1 mM; Plasmodium falciparum [Yuasa 2005]
- Gingko biloba dimeric flavonoids inhibit the cGMP-specific PDE5A1; Homo sapiens [Dell'Agli 2006]
- not affected by cilostazol and rolipram; Rattus norvegicus [Liu 2008]
- not inhibited by quercetin, quercetin-3,7,3',4'-O-tetramethylether, quercetin-3,5,7,3',4'-O-pentaacetate, and quercetin-3,7,4'-O-trimethylether; Cavia porcellus [Chan 2008]
- recombinant and native PDE6s exhibit differential sensitivity to inhibitors. This data caution the use of recombinant catalytic subunits of PDE6 in drug discovery or in structural/functional studies; Homo sapiens [Zhang 2004]
- red wine and extract from grape skin inhibit isoenzyme PDE5A1 activity, seed extract has negligible effect. Polyphenol-induced vasorelexation may be sustained by smooth muscle PDE inhibition by anthocyanins present in red wines and grapes. trans-Resveratrol and trans-piceid exhibit negligible effects. hydroxycinnamates are completely inactive; Homo sapiens [Dell'Agli 2005]
- (-)-6-(3-(3-cyclopropyl-3-((1R,2R)-2-hydroxycyclohexyl)ureido)-propoxy)-2(1H)-quinolinone (IC50: 0.0121 mM, PDE5); Bos taurus [Sudo 2000]
- (1R,3S)-2-acetyl-1-(2H-1,3-benzodioxol-5-yl)-2,3,4,9-tetrahydro-1H-b-carboline-3-carboxylate (ZINC03024617); Homo sapiens [Kay?k 2017]
- (1S,3R)-2-acetyl-1-(2H-1,3-benzodioxol-5-yl)-2,3,4,9-tetrahydro-1H-b-carboline-3-carboxylate (ZINC03024615); Homo sapiens [Kay?k 2017]
- (1S,3S,4aS,9aR)-1-(2H-1,3-benzodioxol-5-yl)-2-(chloroacetyl)-2,3,4,4a,9,9a-hexahydro-1H-b-carboline-3-carboperoxoic acid (ZINC21986065); Homo sapiens [Kay?k 2017]
- (2R)-4-[(2H-1,3-benzodioxol-5-yl)methyl]-1-(3-methoxybenzoyl)-N-methylpiperazine-2-carboxamide (ZINC24891165); Homo sapiens [Kay?k 2017]
- (2R)-N-[[(2S)-2,3-dihydro-1,4-benzodioxin-2-yl]methyl]-2-(1,3-dioxo-1,3-dihydro-2H-isoindol-2-yl)-4-(methylsulfanyl)butanamide (ZINC32995888); Homo sapiens [Kay?k 2017]
- (2S)-N-[[(2S)-2,3-dihydro-1,4-benzodioxin-2-yl]methyl]-2-(1,3-dioxo-1,3-dihydro-2H-isoindol-2-yl)-4-(methylsulfanyl)butanamide (ZINC32995890); Homo sapiens [Kay?k 2017]
- (2Z)-9,10-dimethoxy-3-methyl-2-[(2,4,6-trimethylphenyl)imino]-2,3,6,7-tetrahydro-4H-pyrimido[6,1-a]isoquinolin-4-one (IC50: 0.00067 mM, PDE5); Homo sapiens [O'Grady 2002]
- (3R)-1-(2H-1,3-benzodioxole-5-carbonyl)-4-(2-methoxyphenyl)-N-[(pyridin-3-yl)methyl]pyrrolidine-3-carboxamide (ZINC36055139); Homo sapiens [Kay?k 2017]
- (3S)-N-[(2,3-dihydro-1,4-benzodioxin-6-yl)methyl]-2-(furan-2-carbonyl)-N-methyl-1,2,3,4-tetrahydroisoquinoline-3-carboxamide (ZINC23055991); Homo sapiens [Kay?k 2017]
- (4-(4-[2-ethyl-phenylamino)-methylene]-3-methyl-5-oxo-4,5-dihydro-pyrazol-1-yl)-benzoic acid (0.00001 mM, 50% inhibition); Canis lupus familiaris [Senzaki 2001]
- (6R,12aR)-2-propyl-6-(3,4,5-trimethoxyphenyl)-2,3,6,7,12,12a-hexahydropyrazino[1',2':1,6]pyrido[3,4-b]indole-1,4-dione (ZINC02092043); Homo sapiens [Kay?k 2017]
- (6R,12aR)-6-(2H-1,3-benzodioxol-5-yl)-2,3,6,7,12,12a-hexahydropyrazino[1',2':1,6]pyrido[3,4-b]indole-1,4-dione (ZINC12360812); Homo sapiens [Kay?k 2017]
- (6R,12aR)-6-(4-ethoxy-3-methoxyphenyl)-2-(2-methylpropyl)-2,3,6,7,12,12a-hexahydropyrazino[1',2':1,6]pyrido[3,4-b]indole-1,4-dione (ZINC15955458); Homo sapiens [Kay?k 2017]
- (6R,12aS)-2-methyl-6-(3,4,5-trimethoxyphenyl)-2,3,6,7,12,12a-hexahydropyrazino[1',2':1,6]pyrido[3,4-b]indole-1,4-dione (ZINC16031243; ZINC16042566); Homo sapiens [Kay?k 2017]
- (6R,12aS)-2-propyl-6-(3,4,5-trimethoxyphenyl)-2,3,6,7,12,12a-hexahydropyrazino[1',2':1,6]pyrido[3,4-b]indole-1,4-dione (ZINC11692256); Homo sapiens [Kay?k 2017]
- (6R,12aS)-6-(4-ethoxy-3-methoxyphenyl)-2-(3-methylbutyl)-2,3,6,7,12,12a-hexahydropyrazino[1',2':1,6]pyrido[3,4-b]indole-1,4-dione (ZINC02120502); Homo sapiens [Kay?k 2017]
- (6S,12aR)-2-benzyl-6-(3,4-dimethoxyphenyl)-2,3,6,7,12,12a-hexahydropyrazino[1',2':1,6]pyrido[3,4-b]indole-1,4-dione (ZINC16043001); Homo sapiens [Kay?k 2017]
- (6S,12aS)-2-[(furan-2-yl)methyl]-6-methyl-2,3,6,7,12,12a-hexahydropyrazino[1',2':1,6]pyrido[3,4-b]indole-1,4-dione (ZINC00490454); Homo sapiens [Kay?k 2017]
- (6S,12aS)-2-[2-(3,4-dimethoxyphenyl)ethyl]-6-methyl-2,3,6,7,12,12a-hexahydropyrazino[1',2':1,6]pyrido[3,4-b]indole-1,4-dione (ZINC26772005); Homo sapiens [Kay?k 2017]
- (6S,12aS)-2-methyl-6-(3,4,5-trimethoxyphenyl)-2,3,6,7,12,12a-hexahydropyrazino[1',2':1,6]pyrido[3,4-b]indole-1,4-dione (ZINC02093785); Homo sapiens [Kay?k 2017]
- (6S,12aS)-6-(2H-1,3-benzodioxol-5-yl)-2-methyl-2,3,6,7,12,12a-hexahydropyrazino[1',2':1,6]pyrido[3,4-b]indole-1,4-dione (ZINC08204637); Homo sapiens [Kay?k 2017]
- (E)-1-(3-(cyclopentyloxy)-4-methoxyphenyl)ethanone O-carbamoyl oxime (filaminast); Homo sapiens [Eros 2008]
- 1,2-dihydro-2-[(2-methyl-4-pyridinyl)methyl]-1-oxo-8-(2-pyrimidinylmethoxy)-4-(3,4,5-trimethoxyphenyl)-2,7-naphthyridine-3-carboxylic acid methyl ester hydrochloride (specific inhibitor of PDE5); Homo sapiens [Santos-Silva 2008]
- 1,2-dimethoxy-12-methyl[1,3]benzodioxolo[5,6-c]phenanthridin-12-ium; Homo sapiens [Eros 2008]
- 1,3-dimethyl-6-(2-propoxy-5-methanesulfonylamidophenyl)pyrazol[3,4d]-pyrimidin-4-(5H)-one (0.000006 mM, 50% inhibition in sham operated rats); Rattus norvegicus [Ni 2001]
- 1-(2-chlorophenyl)-6-((2R)-3,3,3-trifluoro-2-methylpropyl)-1,5-dihydro-4H-pyrazolo[3,4-d]pyrimidine-4-one (i.e. BAY 73-6691, IC50: 100 nM); Mus musculus [Wunder 2005]
- 1-(2-chlorophenyl)-6-((2R)-3,3,3-trifluoro-2-methylpropyl)-1,5-dihydro-4H-pyrazolo[3,4-d]pyrimidine-4-one (i.e. BAY 73-6691, IC50: 55 nM); Homo sapiens [Wunder 2005]
- 1-(2-ethoxyethyl)-3-ethyl-5-(piperazin-1-yl)-N-(pyridin-2-yl)-1H-pyrazolo[4,3-d]pyrimidin-7-amine; Homo sapiens [Tollefson 2010]
- 1-(2-ethoxyethyl)-3-methyl-N-(4-methylpyridin-2-yl)-5-(piperazin-1-yl)-1H-pyrazolo[4,3-d]pyrimidin-7-amine; Homo sapiens [Tollefson 2010]
- 1-(3-chloro-4-methoxybenzyl)-3-(cis-4-hydroxycyclohexyl)-2-oxo-2,3-dihydro-1H-imidazo[4,5-b]pyridine-6-carbonitrile; Homo sapiens [Eros 2008]
- 1-[(3R)-1-(2H-1,3-benzodioxol-5-yl)-5-oxopyrrolidine-3-carbonyl]-N-(4-methoxyphenyl)-L-prolinamide (ZINC40146722); Homo sapiens [Kay?k 2017]
- 1-[4-[(1,3-benzodioxol-5-ylmethyl)amino]-6-chloroquinazolin-2-yl]piperidine-4-carboxylic acid; Homo sapiens [Eros 2008]
- 1-[9-[(3-chloro-4-methoxybenzyl)amino]-3-ethyl-3H-pyrazolo[4',3':5,6]pyrido[3,4-d]pyridazin-6-yl]piperidin-4-ol; Homo sapiens [Eros 2008]
- 1-[9-[(3-chloro-4-methoxybenzyl)amino]-3-ethyl-3H-pyrazolo[4',3':5,6]pyrido[3,4-d]pyridazin-6-yl]piperidine-4-carboxylic acid; Homo sapiens [Eros 2008]
- 1-[[3-(6,7-dihydro-1-methyl-7-oxo-3-propyl-1H-pyrazolo[4,3-d]pyrimidin-5-yl)-4-ethoxyphenyl]sulfonyl]-4-methylpiperazine citrate (trivial name sildenafil citrate or Viagra); Homo sapiens [Sung 2003]
- 1-benzyl-2-[4-[2-(2-phenyl-1H-benzimidazol-1-yl)ethoxy]phenyl]-1H-benzimidazole; Homo sapiens [Kuechler 2018]
- 1-benzyl-2-[4-[2-cyclohexyl-2-(2-phenyl-1H-benzimidazol-1-yl)ethoxy]phenyl]-1H-benzimidazole; Homo sapiens [Kuechler 2018]
- 2',3'-cGMP; Bombyx mori [Morishima 1975]
- 2,2',2'',2'''-[(4,8-dipiperidin-1-ylpyrimido[5,4-d]pyrimidine-2,6-diyl)dinitrilo]tetraethanol; Homo sapiens [Eros 2008]
- 2-(2,4-dihydroxyphenyl)-8-[5-hydroxy-5-methyl-2-(1-methylethenyl)hexyl]-5-methoxy-4H-chromene-3,7-diol; Homo sapiens [Eros 2008]
- 2-(2-ethoxyphenyl)-5-methyl-7-propylimidazo[5,1-f][1,2,4]triazin-4(3H)-one; Homo sapiens [Eros 2008]
- 2-(2-methylpyridin-4-yl)methyl-4-(3,4,5-trimethoxyphenyl)-8-(pyrimidin-2-yl)methoxy-1,2-dihydro-1-oxo-2,7-naphthyridine-3-carboxylic acid methyl ester hydrochloride (i.e. T-0156, IC50: 0.23 mM, potent and highly selective phosphodiesterase type 5 inhibitor); Canis lupus familiaris [Mochida 2004]
- 2-(2-propoxyphenyl)-1,7-dihydro-6H-purin-6-one; Homo sapiens [Eros 2008]
- 2-(5-[[4-(2-hydroxyethyl)piperazin-1-yl]sulfonyl]-2-propoxyphenyl)-5-methylquinazolin-4(3H)-one; Homo sapiens [Eros 2008]
- 2-(5-amino-2-propoxyphenyl)thieno[2,3-d]pyrimidin-4(3H)-one; Homo sapiens [Eros 2008]
- 2-[1-(2,4-dichlorobenzyl)-2-methyl-5-(methylmercapto)-1H-indol-3-yl] ethanaminium chloride (IC50: 0.002 mM, PDE5); Homo sapiens [O'Grady 2002]
- 2-[2-ethoxy-5-(4-ethyl-piperazine-1-sulfonyl)phenyl]-5-methyl-7-propyl-3H-imidazo[5,1-f][1,2,4]triazin-4-one (trivial name vardenafil or Levitra); Homo sapiens [Sung 2003]

Enzyme: EC 3.1.4.35: 3',5'-cyclic-GMP phosphodiesterase.

References:
[Giorgi 1993] Giorgi, M.; Caniglia, C.; Scarsella, G.; Augusti-Tocco, G. Characterization of 3':5' cyclic nucleotide phosphodiesterase activities of mouse neuroblastoma N18TG2 cells (1993), FEBS Lett., 324, 76-80.
[Yamazaki 1988a] Yamazaki, A.; Bitensky, M.W.; Casnellie, J.E. Photoaffinity labeling of high-affinity cGMP-specific noncatalytic binding sites on cGMP phosphodiesterase of rod outer segments (1988), Methods Enzymol., 159, 730-736.
[Yamazaki 1988b] Yamazaki, A.; Tatsumi, M.; Bitensky, M.W. Purification of rod outer segment GTP-binding protein subunits and cGMP phosphodiesterase by single-step column chromatography (1988), Methods Enzymol., 159, 702-710.
[Deterre 1986] Deterre, P.; Bigay, J.; Robert, M.; Pfister, C.; Kuhn, H.; Chabre, M. Activation of retinal rod cyclic GMP-phosphodiesterase by transducin: characterization of the complex formed by phosphodiesterase inhibitor and transducin alpha-subunit (1986), Proteins Struct. Funct. Genet., 1, 188-193.
[Hurley 1982a] Hurley, J.B.; Stryer, L. Purification and characterization of the gamma regulatory subunit of the cyclic GMP phosphodiesterase from retinal rod outer segments (1982), J. Biol. Chem., 257, 11094-11099.
[Hurley 1982b] Hurley, J.B. Isolation and assay of a phosphodiesterase inhibitor from retinal rod outer segments (1982), Methods Enzymol., 81, 542-547.
[Liebman 1982] Liebman, P.A.; Tavormina Evanczuk, A. Real time assay of rod disk membrane cGMP phosphodiesterase and its controller enzymes (1982), Methods Enzymol., 81, 532-542.
[Methven 1980] Methven, P.; Lemon, M.; Bhoola, K. The metabolism of cyclic nucleotides in the guinea-pig pancreas. Cyclic AMP phosphodiesterase and cyclic GMP phosphodiesterase (1980), Biochem. J., 186, 491-498.
[Morishima 1975] Morishima, I. Cylic nucleotide phosphodiesterase in silkworm. Characterization of cyclic GMP phosphodiesterase (1975), Biochim. Biophys. Acta, 410, 310-317.
[Hwang 1974] Hwang, T.C.; Clark, V.L.; Bernlohr, R.W. Guanosine 3',5'-cyclic monophosphate phosphodiesterase activity of Bacillus licheniformis (1974), Biochem. Biophys. Res. Commun., 58, 707-713.
[Russell 1973] Russell, T.R.; Terasaki, W.L.; Appleman, M.M. Separate phosphodiesterases for the hydrolysis of cyclic adenosine 3,5-monophosphate and cyclic guanosine 3,5-monophosphate in rat liver (1973), J. Biol. Chem., 248, 1334-1340.
[Caretta 1986] Caretta, A.; Stein, P.J. Light- and nucleotide-dependent binding of phosphodiesterase to rod disk membranes: correlation with light-scattering changes and vesicle aggregation (1986), Biochemistry, 25, 2335-2341.
[Sitaramayya 1983] Sitaramayya, A.; Liebman, P.A. Phosphorylation of rhodopsin and quenching of cyclic GMP phosphodiesterase activation by ATP at weak bleaches (1983), J. Biol. Chem., 258, 12106-12109.
[Kawamura 1993] Kawamura, S. Rhodopsin phosphorylation as a mechanism of cyclic GMP phosphodiesterase regulation by S-modulin (1993), Nature, 362, 855-857.
[Artemyev 1992] Artemyev, N.O.; Hamm, H.E. Two-site high-affinity interaction between inhibitory and catalytic subunits of rod cyclic GMP phosphodiesterase (1992), Biochem. J., 283, 273-279.
[Whalen 1990] Whalen, M.M.; Bitensky, M.W.; Takemoto, D.J. The effect of the gamma-subunit of the cyclic GMP phosphodiesterase of bovine and frog (Rana catesbiana) retinal rod outer segments on the kinetic parameters of the enzyme (1990), Biochem. J., 265, 655-658.
[Srivastava 1995] Srivastava, D.; Fox, D.A.; Hurwitz, R.L. Effects of magnesium on cyclic GMP hydrolysis by the bovine retinal rod cyclic GMP phosphodiesterase (1995), Biochem. J., 308, 653-658.
[Oppert 1991a] Oppert, B.; Cunnick, J.M.; Hurt, D.; Tamoto, D.J. Identification of the retinal cyclic GMP phosphodiesterase inhibitory gamma-subunit interaction sites on the catalytic alpha-subunit (1991), J. Biol. Chem., 266, 16607-16613.
[Natochin 1996] Natochin, M.; Artemyev, N.O. An interface of interaction between photoreceptor cGMP phosphodiesterase catalytic subunits and inhibitory gamma subunits (1996), J. Biol. Chem., 271, 19964-19969.
[Arshavsky 1992] Arshavsky, V.Y.; Dumke, C.L.; Bownds, M.D. Noncatalytic cGMP-binding sites of amphibian rod cGMP phosphodiesterase control interaction with its inhibitory gamma-subunits (1992), J. Biol. Chem., 267, 24501-24507.
[Udovichenko 1993] Udovichenko, I.P.; Cunnick, J.; Gonzales, K.; Takemoto, D.J. Phosphorylation of bovine rod photoreceptor cyclic GMP phosphodiesterase (1993), Biochem. J., 295, 49-55.
[Tar 1994] Tar, A.; Ting, T.D.; Ho, Y.K. Purification of bovine retinal cGMP phosphodiesterase (1994), Methods Enzymol., 238, 3-12.
[Giorgi 1997] Giorgi, M.; Girodano, D.; Caniglia, C.; Biagioni, S.; Augusti-Tocco, G. Induction of cyclic AMP and cyclic GMP 3¦:5¦-cyclic nucleotide phosphodiesterase activities in neuroblastoma lines under differentiating conditions (1997), Int. J. Dev. Neurosci., 15, 309-319.
[Otto-Bruc 1993] Otto-Bruc, A.; Antonny, B.; Vuong, T.M.; Chardin, P.; Chabre, M. Interaction between the retinal cyclic GMP phosphodiesterase inhibitor and transducin. Kinetics and affinity studies (1993), Biochemistry, 32, 8636-8645.
[Oppert 1991b] Oppert, B.; Gonzalez, K.; Hurt, D.; Cunnick, J.; Takemoto, D. Retinal cyclic-GMP phosphodiesterase gamma-subunit: use of mutant synthetic peptides to define function (1991), Biochem. Biophys. Res. Commun., 181, 306-309.
[Utarabhand 1993] Utarabhand, P. Partial purification of cyclic guanosine monophosphate phosphodiesterase from sea urchin (Strongylocentrotus purpuratus) sperm (1993), Comp. Biochem. Physiol. B, 104, 577-581.
[Kuwayama 2001] Kuwayama, H.; Snippe, H.; Derks, M.; Roelofs, J.; Van Haastert, P.J. Identification and characterization of DdPDE3, a cGMP-selective phosphodiesterase from Dictyostelium (2001), Biochem. J., 353, 635-644.
[Sudo 2000] Sudo, T.; Tachibana, K.; Toga, K.; Tochizawa, S.; Inoue, Y.; Kimura, Y.; Hidaka, H. Potent effects of novel anti-platelet aggregatory cilostamide analogues on recombinant cyclic nucleotide phosphodiesterase isozyme activity (2000), Biochem. Pharmacol., 59, 347-356.
[Francis 2000] Francis, S.H.; Turko, I.V.; Grimes, K.A.; Corbin, J.D. Histidine-607 and histidine-643 provide important interactions for metal support of catalysis in phosphodiesterase-5 (2000), Biochemistry, 39, 9591-9596.
[Okada 2002] Okada, D.; Asakawa, S. Allosteric activation of cGMP-specific, cGMP-binding phosphodiesterase (PDE5) by cGMP (2002), Biochemistry, 41, 9672-9679.
[Sopory 2004] Sopory, S.; Kaur, T.; Visweswariah, S.S. The cGMP-binding, cGMP-specific phosphodiesterase (PDE5): intestinal cell expression, regulation and role in fluid secretion (2004), Cell. Signal., 16, 681-692.
[Senzaki 2001] Senzaki, H.; Smith, C.J.; Juang, G.J.; Isoda, T.; Mayer, S.P.; Ohler, A.; Paolocci, N.; Tomaselli, G.F.; Hare, J.M.; Kass, D.A. Cardiac phosphodiesterase 5 (cGMP-specific) modulates beta-adrenergic signaling in vivo and is down-regulated in heart failure (2001), FASEB J., 15, 1718-1726.
[Sopory 2003] Sopory, S.; Balaji, S.; Srinivasan, N.; Visweswariah, S.S. Modeling and mutational analysis of the GAF domain of the cGMP-binding, cGMP-specific phosphodiesterase, PDE5 (2003), FEBS Lett., 539, 161-166.
[Wang 2003] Wang, P.; Wu, P.; Egan, R.W.; Billah, M.M. Identification and characterization of a new human type 9 cGMP-specific phosphodiesterase splice variant (PDE9A5). Differential tissue distribution and subcellular localization of PDE9A variants (2003), Gene, 314, 15-27.
[Yamazaki 2002] Yamazaki, M.; Li, N.; Bondarenko, V.A.; Yamazaki, R.K.; Baehr, W.; Yamazaki, A. Binding of cGMP to GAF domains in amphibian rod photoreceptor cGMP phosphodiesterase (PDE). Identification of GAF domains in PDE alphabeta subunits and distinct domains in the PDE gamma subunit involved in stimulation of cGMP binding to GAF domains (2002), J. Biol. Chem., 277, 40675-40686.
[O'Grady 2002] O'Grady, S.M.; Jiang, X.; Maniak, P.J.; Birmachu, W.; Scribner, L.R.; Bulbulian, B.; Gullikson, G.W. Cyclic AMP-dependent Cl secretion is regulated by multiple phosphodiesterase subtypes in human colonic epithelial cells (2002), J. Membr. Biol., 185, 137-144.
[Ni 2001] Ni, X.P.; Safai, M.; Gardner, D.G.; Humphreys, M.H. Increased cGMP phosphodiesterase activity mediates renal resistance to ANP in rats with bile duct ligation (2001), Kidney Int., 59, 1264-1273.
[Wang 2001] Wang, P.; Wu, P.; Myers, J.G.; Stamford, A.; Egan, R.W.; Billah, M.M. Characterization of human, dog and rabbit corpus cavernosum type 5 phosphodiesterases (2001), Life Sci., 68, 1977-1987.
[Cote 2000] Cote, R.H. Kinetics and regulation of cGMP binding to noncatalytic binding sites on photoreceptor phosphodiesterase (2000), Methods Enzymol., 315, 646-672.
[Meima 2002] Meima, M.E.; Biondi, R.M.; Schaap, P. Identification of a novel type of cGMP phosphodiesterase that is defective in the chemotactic stmF mutants (2002), Mol. Biol. Cell, 13, 3870-3877.
[Bosgraaf 2002] Bosgraaf, L.; Russcher, H.; Snippe, H.; Bader, S.; Wind, J.; Van Haastert, P.J.M. Identification and characterization of two unusual cGMP-stimulated phosphodiesterases in Dictyostelium (2002), Mol. Biol. Cell, 13, 3878-3889.
[Sung 2003] Sung, B.J.; Hwang, K.Y.; Jeon, Y.H.; Lee, J.I.; Heo, Y.S.; Kim, J.H.; Moon, J.; Yoon, J.M.; Hyun, Y.L.; Kim, E.; Eum, S.J.; Park, S.Y.; Lee, J.O.; Lee, T.G.; Ro, S.; Cho, J.M. Structure of the catalytic domain of human phosphodiesterase 5 with bound drug molecules (2003), Nature, 425, 98-102.
[Day 2005] Day, J.P.; Dow, J.A.T.; Houslay, M.D.; Davies, S.A. Cyclic nucleotide phosphodiesterases in Drosophila melanogaster (2005), Biochem. J., 388, 333-342.
[Yuasa 2005] Yuasa, K.; Mi-Ichi, F.; Kobayashi, T.; Yamanouchi, M.; Kotera, J.; Kita, K.; Omori, K. PfPDE1, a novel cGMP-specific phosphodiesterase from the human malaria parasite Plasmodium falciparum (2005), Biochem. J., 392, 221-229.
[Zhang 2004] Zhang, J.; Kuvelkar, R.; Wu, P.; Egan, R.W.; Billah, M.M.; Wang, P. Differential inhibitor sensitivity between human recombinant and native photoreceptor cGMP-phosphodiesterases (PDE6s) (2004), Biochem. Pharmacol., 68, 867-873.
[Mochida 2004] Mochida, H.; Noto, T.; Inoue, H.; Yano, K.; Kikkawa, K. T-0156, a novel phosphodiesterase type 5 inhibitor, and sildenafil have different pharmacological effects on penile tumescence and electroretinogram in dogs (2004), Eur. J. Pharmacol., 485, 283-288.
[Bischoff 2004] Bischoff, E. Potency, selectivity, and consequences of nonselectivity of PDE inhibition (2004), Int. J. Impot. Res., 16, S11-S14.
[Weeks 2005] Weeks, J.L.; Zoraghi, R.; Beasley, A.; Sekhar, K.R.; Francis, S.H.; Corbin, J.D. High biochemical selectivity of tadalafil, sildenafil and vardenafil for human phosphodiesterase 5A1 (PDE5) over PDE11A4 suggests the absence of PDE11A4 cross-reaction in patients (2005), Int. J. Impot. Res., 17, 5-9.
[Dell'Agli 2005] Dell'Agli, M.; Galli, G.V.; Vrhovsek, U.; Mattivi, F.; Bosisio, E. In vitro inhibition of human cGMP-specific phosphodiesterase-5 by polyphenols from red grapes (2005), J. Agric. Food Chem., 53, 1960-1965.
[Su 2006] Su, Y.H.; Vacquier, V.D. Cyclic GMP-specific phosphodiesterase-5 regulates motility of sea urchin spermatozoa (2006), Mol. Biol. Cell, 17, 114-121.
[Wunder 2005] Wunder, F.; Tersteegen, A.; Rebmann, A.; Erb, C.; Fahrig, T.; Hendrix, M. Characterization of the first potent and selective PDE9 inhibitor using a cGMP reporter cell line (2005), Mol. Pharmacol., 68, 1775-1781.
[Dell'Agli 2006] Dell'Agli, M.; Galli, G.V.; Bosisio, E. Inhibition of cGMP-phosphodiesterase-5 by biflavones of Ginkgo biloba (2006), Planta Med., 72, 468-470.
[Bader 2007] Bader, S.; Kortholt, A.; Van Haastert, P.J. Seven Dictyostelium discoideum phosphodiesterases degrade three pools of cAMP and cGMP (2007), Biochem. J., 402, 153-161.
[Zoraghi 2007] Zoraghi, R.; Francis, S.H.; Corbin, J.D. Critical amino acids in phosphodiesterase-5 catalytic site that provide for high-affinity interaction with cyclic guanosine monophosphate and inhibitors (2007), Biochemistry, 46, 13554-13563.
[Witwicka 2007] Witwicka, H.; Kobialka, M.; Siednienko, J.; Mitkiewicz, M.; Gorczyca, W.A. Expression and activity of cGMP-dependent phosphodiesterases is up-regulated by lipopolysaccharide (LPS) in rat peritoneal macrophages (2007), Biochim. Biophys. Acta, 1773, 209-218.
[Murthy 2008a] Murthy, K.S. Contractile agonists attenuate cGMP levels by stimulating phosphorylation of cGMP-specific PDE5; an effect mediated by RhoA/PKC-dependent inhibition of protein phosphatase 1 (2008), Br. J. Pharmacol., 2008, 1-11.
[Lin 2006] Lin, C.S.; Lin, G.; Xin, Z.C.; Lue, T.F. Expression, distribution and regulation of phosphodiesterase 5 (2006), Curr. Pharm. Des., 12, 3439-3457.
[Grant 2006] Grant, J.E.; Guo, L.W.; Vestling, M.M.; Martemyanov, K.A.; Arshavsky, V.Y.; Ruoho, A.E. The N terminus of GTP gamma S-activated transducin alpha-subunit interacts with the C terminus of the cGMP phosphodiesterase gamma-subunit (2006), J. Biol. Chem., 281, 6194-6202.
[Tsang 2006] Tsang, S.H.; Woodruff, M.L.; Chen, C.K.; Yamashita, C.Y.; Cilluffo, M.C.; Rao, A.L.; Farber, D.B.; Fain, G.L. GAP-independent termination of photoreceptor light response by excess gamma subunit of the cGMP-phosphodiesterase (2006), J. Neurosci., 26, 4472-4480.
[Blount 2007] Blount, M.A.; Zoraghi, R.; Bessay, E.P.; Beasley, A.; Francis, S.H.; Corbin, J.D. Conversion of phosphodiesterase-5 (PDE5) catalytic site to higher affinity by PDE5 inhibitors (2007), J. Pharmacol. Exp. Ther., 323, 730-737.
[Domek-Lopacinska 2008] Domek-Lopacinska, K.; Strosznajder, J.B. The effect of selective inhibition of cyclic GMP hydrolyzing phosphodiesterases 2 and 5 on learning and memory processes and nitric oxide synthase activity in brain during aging (2008), Brain Res., 1216, 68-77.
[Eros 2008] Eros, D.; Szantai-Kis, C.; Kiss, R.; Keri, G.; Hegymegi-Barakonyi, B.; Koevesdi, I.; Orfi, L. Structure-activity relationships of PDE5 inhibitors (2008), Curr. Med. Chem., 15, 1570-1585.
[Guo 2008] Guo, L.W.; Ruoho, A.E. The retinal cGMP phosphodiesterase gamma-subunit - a chameleon (2008), Curr. Protein Pept. Sci., 9, 611-625.
[Sasseville 2008] Sasseville, M.; Cote, N.; Gagnon, M.C.; Richard, F.J. Up-regulation of 3',5'-cyclic guanosine monophosphate-specific phosphodiesterase in the porcine cumulus-oocyte complex affects steroidogenesis during in vitro maturation (2008), Endocrinology, 149, 5568-5576.
[Santos-Silva 2008] Santos-Silva, A.J.; Cairrao, E.; Morgado, M.; Alvarez, E.; Verde, I. PDE4 and PDE5 regulate cyclic nucleotides relaxing effects in human umbilical arteries (2008), Eur. J. Pharmacol., 582, 102-109.
[Wang 2008] Wang, S.; Ning, G.; Chen, X.; Yang, J.; Ouyang, H.; Zhang, H.; Tai, P.; Mu, X.; Zhou, B.; Zhang, M.; Xia, G. PDE5 modulates oocyte spontaneous maturation via cGMP-cAMP but not cGMP-PKG signaling (2008), Front. Biosci., 13, 7087-7095.
[Chan 2008] Chan, A.L.; Huang, H.L.; Chien, H.C.; Chen, C.M.; Lin, C.N.; Ko, W.C. Inhibitory effects of quercetin derivatives on phosphodiesterase isozymes and high-affinity [3H]-rolipram binding in guinea pig tissues (2008), Invest. New Drugs, 26, 417-424.
[Davis 2008] Davis, R.J.; Tosi, J.; Janisch, K.M.; Kasanuki, J.M.; Wang, N.K.; Kong, J.; Tsui, I.; Cilluffo, M.; Woodruff, M.L.; Fain, G.L.; Lin, C.S.; Tsang, S.H. Functional rescue of degenerating photoreceptors in mice homozygous for a hypomorphic cGMP phosphodiesterase 6 b allele (Pde6bH620Q) (2008), Invest. Ophthalmol. Vis. Sci., 49, 5067-5076.
[Maschi 2008] Maschi, O.; Cero, E.D.; Galli, G.V.; Caruso, D.; Bosisio, E.; DellAgli, M. Inhibition of human cAMP-phosphodiesterase as a mechanism of the spasmolytic effect of Matricaria recutita L (2008), J. Agric. Food Chem., 56, 5015-5020.
[Heikaus 2008] Heikaus, C.C.; Stout, J.R.; Sekharan, M.R.; Eakin, C.M.; Rajagopal, P.; Brzovic, P.S.; Beavo, J.A.; Klevit, R.E. Solution structure of the cGMP binding GAF domain from phosphodiesterase 5: insights into nucleotide specificity, dimerization, and cGMP-dependent conformational change (2008), J. Biol. Chem., 283, 22749-22759.
[Martinez 2008] Martinez, S.E.; Heikaus, C.C.; Klevit, R.E.; Beavo, J.A. The structure of the GAF A domain from phosphodiesterase 6C reveals determinants of cGMP binding, a conserved binding surface, and a large cGMP-dependent conformational change (2008), J. Biol. Chem., 283, 25913-25919.
[Reingruber 2008] Reingruber, J.; Holcman, D. Estimating the rate constant of cyclic GMP hydrolysis by activated phosphodiesterase in photoreceptors (2008), J. Chem. Phys., 129, 145102.
[Nishiwaki 2008] Nishiwaki, Y.; Komori, A.; Sagara, H.; Suzuki, E.; Manabe, T.; Hosoya, T.; Nojima, Y.; Wada, H.; Tanaka, H.; Okamoto, H.; Masai, I. Mutation of cGMP phosphodiesterase 6alpha-subunit gene causes progressive degeneration of cone photoreceptors in zebrafish (2008), Mech. Dev., 125, 932-946.
[Chen 2008] Chen, J.; Yoshida, T.; Bitensky, M.W. Light-induced translocation of cyclic-GMP phosphodiesterase on rod disc membranes in rat retina (2008), Mol. Vis., 14, 2509-2517.
[Song 2008] Song, J.; Guo, L.W.; Muradov, H.; Artemyev, N.O.; Ruoho, A.E.; Markley, J.L. Intrinsically disordered gamma-subunit of cGMP phosphodiesterase encodes functionally relevant transient secondary and tertiary structure (2008), Proc. Natl. Acad. Sci. USA, 105, 1505-1510.
[Goncalves 2009] Goncalves, R.L.; Lugnier, C.; Keravis, T.; Lopes, M.J.; Fantini, F.A.; Schmitt, M.; Cortes, S.F.; Lemos, V.S. The flavonoid dioclein is a selective inhibitor of cyclic nucleotide phosphodiesterase type 1 (PDE1) and a cGMP-dependent protein kinase (PKG) vasorelaxant in human vascular tissue (2009), Eur. J. Pharmacol., 620, 78-83.
[Tollefson 2010] Tollefson, M.B.; Acker, B.A.; Jacobsen, E.J.; Hughes, R.O.; Walker, J.K.; Fox, D.N.; Palmer, M.J.; Freeman, S.K.; Yu, Y.; Bond, B.R. 1-(2-(2,2,2-Trifluoroethoxy)ethyl)-1H-pyrazolo[4,3-d]pyrimidines as potent phosphodiesterase 5 (PDE5) inhibitors (2010), Bioorg. Med. Chem. Lett., 20, 3125-3128.
[Radovits 2009] Radovits, T.; Boemicke, T.; Koekeny, G.; Arif, R.; Loganathan, S.; Kecsan, K.; Korkmaz, S.; Barnucz, E.; Sandner, P.; Karck, M.; Szabo, G. The phosphodiesterase-5 inhibitor vardenafil improves cardiovascular dysfunction in experimental diabetes mellitus (2009), Br. J. Pharmacol., 156, 909-919.
[Toque 2009] Toque, H.A.; Priviero, F.B.; Zemse, S.M.; Antunes, E.; Teixeira, C.E.; Webb, R.C. Effect of the phosphodiesterase 5 inhibitors sildenafil, tadalafil and vardenafil on rat anococcygeus muscle: functional and biochemical aspects (2009), Clin. Exp. Pharmacol. Physiol., 36, 358-366.
[Sun 2010] Sun, X.Z.; Li, Z.F.; Liu, Y.; Fang, P.; Li, M.X. Inhibition of cGMP phosphodiesterase 5 suppresses matrix metalloproteinase-2 production in pulmonary artery smooth muscles cells (2010), Clin. Exp. Pharmacol. Physiol., 37, 362-367.
[Liu 2008] Liu, C.Q.; Leung, F.P.; Lee, V.W.; Lau, C.W.; Yao, X.; Lu, L.; Huang, Y. Prevention of nitroglycerin tolerance in vitro by T0156, a selective phosphodiesterase type 5 inhibitor (2008), Eur. J. Pharmacol., 590, 250-254.
[Korkmaz 2009] Korkmaz, S.; Radovits, T.; Barnucz, E.; Neugebauer, P.; Arif, R.; Hirschberg, K.; Loganathan, S.; Seidel, B.; Karck, M.; Szabo, G. Dose-dependent effects of a selective phosphodiesterase-5-inhibitor on endothelial dysfunction induced by peroxynitrite in rat aorta (2009), Eur. J. Pharmacol., 615, 155-162.
[Muradov 2009] Muradov, H.; Boyd, K.K.; Haeri, M.; Kerov, V.; Knox, B.E.; Artemyev, N.O. Characterization of human cone phosphodiesterase-6 ectopically expressed in Xenopus laevis rods (2009), J. Biol. Chem., 284, 32662-32669.
[Taylor 2008] Taylor, C.J.; McRobert, L.; Baker, D.A. Disruption of a Plasmodium falciparum cyclic nucleotide phosphodiesterase gene causes aberrant gametogenesis (2008), Mol. Microbiol., 69, 110-118.
[Rybalkina 2010] Rybalkina, I.G.; Tang, X.B.; Rybalkin, S.D. Multiple affinity states of cGMP-specific phosphodiesterase for sildenafil inhibition defined by cGMP-dependent and cGMP-independent mechanisms (2010), Mol. Pharmacol., 77, 670-677.
[Li 2009] Li, M.; Sun, X.; Li, Z.; Liu, Y. Inhibition of cGMP phosphodiesterase 5 suppresses serotonin signalling in pulmonary artery smooth muscles cells (2009), Pharmacol. Res., 59, 312-318.
[Giachini 2011] Giachini, F.R.; Lima, V.V.; Carneiro, F.S.; Tostes, R.C.; Webb, R.C. Decreased cGMP level contributes to increased contraction in arteries from hypertensive rats: role of phosphodiesterase 1 (2011), Hypertension, 57, 655-663.
[Tosi 2011] Tosi, J.; Davis, R.J.; Wang, N.K.; Naumann, M.; Lin, C.S.; Tsang, S.H. shRNA knockdown of guanylate cyclase 2e or cyclic nucleotide gated channel alpha 1 increases photoreceptor survival in a cGMP phosphodiesterase mouse model of retinitis pigmentosa (2011), J. Cell. Mol. Med., 15, 1778-1787.
[Kuechler 2018] Kuechler, P.; Zimmermann, G.; Winzker, M.; Janning, P.; Waldmann, H.; Ziegler, S. Identification of novel PDEdelta interacting proteins (2018), Bioorg. Med. Chem., 26, 1426-1434 .
[Kay?k 2017] Kay?k, G.; Tuezuen, N.?.; Durdagi, S. Investigation of PDE5/PDE6 and PDE5/PDE11 selective potent tadalafil-like PDE5 inhibitors using combination of molecular modeling approaches, molecular fingerprint-based virtual screening protocols and structure-based pharmacophore development (2017), J. Enzyme Inhib. Med. Chem., 32, 311-330 .